Peptidoglycan biosynthesis in Roseobacter denitrificans (strain ATCC 33942 / OCh 114) (Erythrobacter sp. (strain OCh 114)) (Roseobacter denitrificans)

Class: Cell wall biogenesis

Member: D-alanine--D-alanine ligase, gene ddl (RD1_3351), UniProt Q163J4, EC 6.3.2.4
  2 D-alanine + ATP = D-alanyl-D-alanine + ADP + phosphate + H(+) [RHEA:11224]
  Cofactors: Mg(2+), Mn(2+)
  Location: Cytoplasm
  Evidence for the pathway: by sequence model
Member: UDP-N-acetylglucosamine 1-carboxyvinyltransferase, gene murA (RD1_1065), UniProt Q16BB7, EC 2.5.1.7
  phosphoenolpyruvate + UDP-N-acetyl-alpha-D-glucosamine = UDP-N-acetyl-3-O-(1-carboxyvinyl)-alpha-D-glucosamine + phosphate [RHEA:18681]
  Location: Cytoplasm
  Evidence for the pathway: by sequence model
Member: UDP-N-acetylenolpyruvoylglucosamine reductase, gene murB (RD1_3352), UniProt Q163J3, EC 1.3.1.98
  UDP-N-acetyl-alpha-D-muramate + NADP(+) = UDP-N-acetyl-3-O-(1-carboxyvinyl)-alpha-D-glucosamine + NADPH + H(+) [RHEA:12248]
  Cofactors: FAD
  Location: Cytoplasm
  Evidence for the pathway: by sequence model
Member: UDP-N-acetylmuramate--L-alanine ligase, gene murC (RD1_3355), UniProt Q163J1, EC 6.3.2.8
  UDP-N-acetyl-alpha-D-muramate + L-alanine + ATP = UDP-N-acetyl-alpha-D-muramoyl-L-alanine + ADP + phosphate + H(+) [RHEA:23372]
  Location: Cytoplasm
  Evidence for the pathway: by sequence model
Member: UDP-N-acetylmuramoylalanine--D-glutamate ligase, gene murD (RD1_3361), UniProt Q163I6, EC 6.3.2.9
  UDP-N-acetyl-alpha-D-muramoyl-L-alanine + D-glutamate + ATP = UDP-N-acetyl-alpha-D-muramoyl-L-alanyl-D-glutamate + ADP + phosphate + H(+) [RHEA:16429]
  Location: Cytoplasm
  Function: Cell wall formation. Catalyzes the addition of glutamate to the nucleotide precursor UDP-N-acetylmuramoyl-L-alanine (UMA).
  Evidence for the pathway: by sequence model
Member: UDP-N-acetylglucosamine--N-acetylmuramyl-(pentapeptide) pyrophosphoryl-undecaprenol N-acetylglucosamine transferase, gene murG (RD1_3357), UniProt Q163J0, EC 2.4.1.227
  di-trans,octa-cis-undecaprenyl diphospho-N-acetyl-alpha-D-muramoyl-L-alanyl-D-glutamyl-meso-2,6-diaminopimeloyl-D-alanyl-D-alanine + UDP-N-acetyl-alpha-D-glucosamine = di-trans,octa-cis-undecaprenyl diphospho-[N-acetyl-alpha-D-glucosaminyl-(1->4)]-N-acetyl-alpha-D-muramoyl-L-alanyl-D-glutamyl-meso-2,6-diaminopimeloyl-D-alanyl-D-alanine + UDP + H(+) [RHEA:31227]
  Location: Cell inner membrane; Peripheral membrane protein; Cytoplasmic side
  Function: Cell wall formation. Catalyzes the transfer of a GlcNAc subunit on undecaprenyl-pyrophosphoryl-MurNAc-pentapeptide (lipid intermediate I) to form undecaprenyl-pyrophosphoryl-MurNAc-(pentapeptide)GlcNAc (lipid intermediate II).
  Evidence for the pathway: by sequence model
Member: Glutamate racemase, gene murI (RD1_3228), UniProt Q163W3, EC 5.1.1.3
  L-glutamate = D-glutamate [RHEA:12813]
  Evidence for the pathway: by sequence model
